Dioxins
Danio rerio, Comparative Toxicogenomics Database, MeSH D004147

Dioxins affects the expression of mRNA:
- abcc4, abcf1, abcf2a, abhd2b, abhd3, abhd4, acadl, acadm, acadvl, acat2, acin1a, acin1b, ackr3b, acot7, acsl4a, acss2, actc1b, acta2, actb1, actb2, actc1a, actr5, actr8, acvrl1, adam17a, adam8a, add3a, adgrv1, adh5, adh8a, adh8b, adipor1a, adipor1b, adipor2, adrm1, aebp2, agt, agxtb, ahcy, ahcyl2b, aip, ak2, akr1a1a, akr1a1b, aktip, alas1, alcamb, aldh16a1, aldh3a2a, aldh3b1, alg1, alg2, alkbh5, alox12, ALP, amph, amt, amy2a, ankrd16, anos1a, anxa11a, anxa13, anxa1a, anxa1b, anxa2a, ap1g1, ap1s1, apeh1, apex1, api5, aqp8a.1, arcn1a, arcn1b, arf2a, arf2b, arf5, arg2, arglu1a, arhgdia, arhgdig, arhgef1, arhgef18a, arl2bp, arl4aa, arl4ab, arnt2, arpc1a, arpc1b, arpc3, arpc4, arpc5b, arpp19a, arpp19b, arrb2b, asah1a, asah1b, asah2, asic1a, asl, atf1, atf3, atg5, atl2, atl3, atoh1a, atp11c, atp13a1, atp1a1a.4, atp1b1a, atp1b2a, atp2b1a, atp2b4, atp6v0ca, atp6v1aa, atp6v1c1a, atp6v1h, atrxl, atxn7l2b, aurkb, avp, axin1, axin2, azin1b, b3gat2, b3gnt5a, b4galt6, bambia, barx1, baxa, bbs5, bcap31, bcl2l13, bcl7a, bco1, bcs1l, bdnf, BGN, bik, bin2b, blcap, blmh, bmi1a, bmp4, bmp7a, braf, btbd6b, btg3, bzw1a, bzw1b, c1galt1c1 (PMID 20463971)
- c3a.2, c3a.3, c6ast3, cab39, CACNA1D, cacng1a, cadm3, calm1a, calm1b, calm2a, calm2b, calm3a, calm3b, calr, calr3b, camk2d1, camk2d2, cant1a, cap1, capgb, capn2b, capns1a, capza1a, cars1, casp6a, casp8, casp9, caspb, cbfb, cblb, cbr1l, cbsb, cbx1a, cbx4, ccdc80, ccl27a, ccn2a, ccna2, ccnb1, ccnd1, cct2, cct3, cct4, cct5, cct6a, cd63, cd74a, cd74b, CD9, cd99l2, cd9b, cdadc1, cdc23, cdc42ep4a, cdc42l, cdc42se1, cdh1, cdk2, cdk5rap3, cdkal1, cdkl1, cdkn1ba, cdkn3, cdv3, cdx4, cebpb, cebpd, cebpg, celf2, cep63, cers5, cfb, chek1, chm, chmp4bb, chmp5b, chmp7, chrd, chrna1, chst14, ciapin1, cib2, cirbpb, cki, clcn7, cldn11b, cldne, cldni, clic3, clic5b, clstn1, cltca, clu, cmpk1, cndp2, cnksr1, cnn2, cnot8, cnppd1, cnpy1, cog2, col18a1a, col1a1a, col1a2, commd2, copg2, cops4, copz1, coq10b, coq3, coro2aa, cotl1, couptf5, cox15, cp, cpa5, cpb1, cpox, cpt1b, creld2, crkl, crsp7, cry4, csnk1db, cth, cthrc1a, ctnna2, ctns, ctrb.1, ctrl, ctsc, ctsd, ctsk, ctsla, ctss1, ctsz, cuedc2, cul1b, cux1b, cxcl12a, cxxc1b, cyb5a, cyb5b, cyba, cyc1, cyp11a1.1, cyp1a, cyp26a1, cyp3a65, cyp3c1 (PMID 20463971)
- cyp51a1, dacha, dachb, dachc, dag1, dao.3, dbt, dbx2, dcaf13, dcn, dctn3, ddc, ddi2, ddost, ddt, ddx19b, ddx39b, ddx4, degs1, derl1, dgat1a, dgcr2, dhdds, dhdh.1, dhrs9, dicer1, dio1, dixdc1a, dkk1b, dlst, dlx1a, dlx3b, dmac2l, dmrt1, dnaja2b, dnajb1a, dnajb11, dnajb13, dnajc17, dnajc3a, dnajc3b, dnajc7, dnmt3aa, dock7, dop1b, dtnbp1a, dusp1, dusp4, dusp5, dusp6, dynll2b, dzip1, edem1, edf1, edn1, eef1a1l1, EEF1D, eef2b, eef2k, eef2kmt, efna3b, egfl6, egln3, egr2a, ehd2b, ehmt1a, eif2b1, eif2b2, eif2s1b, eif2s2, eif2s3, eif3d, eif4a1a, eif4a3, eif4e3, eif5a, eif6, elavl1a, elf1, elf2b, elob, elovl7b, elovl5, elovl6, elp6, emx2, epcam, epha4a, ephb4b, epyc, ercc2, ergic3, eri1, etv5b, ero1a, erp44, esco2, esr1, esrp2, etfb, evla, exoc3, exosc2, exosc9, ext1a, ext2, ezh2, f3b, f5, fabp10a, fabp3, fam49al, far1, farsa, fbp1a, fbxo16, fbxo44.1, fdps, fech, fgb, fgf13b, fgf6a, fgfr1a, fgfr1op2, fgg, fgl2a, fhl1b, fibpa, fkbp10b, fkbp11, fkbp1b, fkbp5, fkbp8, flncb, fn1a, fn3krp, fosab, foxn1, foxp1b, fsta, ftsj1, fuca1.1, FUT8, fyna, fynb, fzd8a, FZD9, g3bp1, g6pc1a.1, gadd45ba (PMID 20463971)
- gadd45bb, gale, galk2, galnt11, galnt7, gatad2ab, gclm, gdf6b, get3, ggps1, gipc2, gjb3, gjc4a.1, gkap1, glod4, glra4a, glula, glulb, gmds, gmnn, gnaia, gnao1a, gnb1a, gng12a, gng5, gngt1, gnl3l, gnmt, golga5, GOLPH3, gorasp1a, gosr2, gpd1l, gpr137, gpr143, gpx1b, grb2b, gria1a, gria2a, grk1b, grna.2, grsf1, gsdmeb, gsna, gstp1.2, gtf2h3, gtf2h4, gtf2h5, gtf3aa, gtpbp1l, gucy2f, gypc, h2az2b, H3F3A, h3f3b.1, h3f3c, h3f3d, hacd3, hadh, hagh, hapln1a, hars, hbbe2, hcfc1a, hdac1, he1.3, hectd1, heg1, hel_dr3, hells, herpud1, herpud2, hexa, hibadhb, hic2, hif1al, hif1an, hm13, hmox1a, hnrnpl, hnrnpub, hoxa2b, hoxa3a, hoxb2a, hoxb5a, hoxc6a, hoxd3a, hpxa, hs6st1b, hsd17b10, hsd17b12a, hsp90b1, hspa4l, hspa5, hspb1, hspd1, htt, id2a, idh1, idh2, idh3a, ier5, ifrd1, ift52, igf2b, igf2bp3, igfbp1a, ikbke, ikbkg, ikzf1, ikzf5, il17rd, imp4, impa1, ing1, ing4, insm1a, ints3, irf1b, irf2bp2a, irf6, irf8, irf9, irx4a, itgb1b, itm2cb, itpka, ivns1abpb, jade1, jak1, junba, junbb, jupa, kat6a, kat8, kcnk5b, kctd10, kctd12.2, kdm6bb, keap1a, kif11, kifc1, kirrel1a, klf12a, klf2b, klhl6, kmt2e, kng1, kpna3, krt15 (PMID 20463971)
- krt18a.1, krt4, lama5, lbr, lbx2, lcp1, ldb1a, ldb1b, ldb2a, ldb3a, ldb3b, lgals9l1, eif2d, lhfpl3, lhfpl6, lhx9, limk2, lims1, lin37, lipf, llgl2, lmo4la, loxl3b, lpar6, lpcat1, nr5a2, lrmda, lrrc42, lrrfip2, lsm12b, luc7l, lysmd3, m6pr, maf1a, mafba, mafk, mag, malt1, maoa, map2k1, map2k4a, map4k5, mapk14a, mapk3, mapkapk2a, mapre1a, marcksb, max, mbl2, mc2r, mcfd2, mcl1a, mcl1b, mcm3, mcm4, mcm5, mdga2a, mdh1b, mdn1, mecp2, mecr, med15, med20, MEF2A, meis1a, melk, meox1, mest, met, metap1, mfap1, mfge8b, mfsd2b, mhc2dab, mical3a, midn, minpp1b, mitfa, mkrn1, mlx, mmp13a.1, mmp14a, mmp14b, mmp9, mob1a, mob3a, mogat2, mos, mpped2, mpv17, mpzl2b, mpzl3, mrpl10, mrpl24, mrpl3, mrpl45, mrpl48, mrps18b, mrrf, msh6, MSI2, mst1, msx1b, msx2a, msx2b, mtf1, mvp, mxd3, mycla, myd88, myf6, myl12.1, MYL2, mylk3, myoc, myog, naa15b, naa35, nae1, nap1l4a, napab, nccrp1, ncln, ndrg1a, coxfa4b, ndufs1, ndufs2, neb, nelfcd, nelfe, neu3.2, neu4, nfat5a, nfe2l2a, nfkbiaa, nfya, nfybb, nipa2, nkx1-2a, nme4, nme7, nnt, noc4l, nog1, nos2a, nosip, notch3, npm1a, nqo1, nr0b1 (PMID 20463971)
- nr2e3, nr2f1a, nr2f2, nr5a1a, nras, nrbf2b, nrn1a, nrp2b, nrxn2a, nsfl1c, ntrk1, nucb2b, nucks1a, nudc, nup88, nusap1, nutf2, nvl, nxt2, oaz1a, oclna, odad4, opn1lw1, opn1mw4, opn1sw2, oprm1, or64c1, orai1b, orc6, otub1b, otud5a, otud7b, oxnad1, p2rx4b, pa2g4b, pabpn1, paip1, panx1a, papola, papss2b, park7, parp3, parp6a, pax2a, pax6b, pax9, paxip1, pbk, pbx1a, pcdh10b, pcf11, pcid2, pdap1b, pdcd10a, pde6a, pdgfaa, pdgfra, pdgfrl, pdhb, pdia4, pdia6, pdlim2, pdlim5a, pdp2, pdss2, pelo, pfdn1, PFKFB4, pgd, pgm1, pgrmc1, phf2, phf6, pi4kb, pid1, pigf, pih1d1, pih1d2, pik3c3, pikfyve, pinx1, pitpnaa, pla2g15, plekha1a, plg, plpp5, pls3, pmm2, pmpcb, pno1, pnp5a, poglut2, polr2c, pou3f3a, pou4f2, pou6f1, ppargc1b, ppat, ppie, ppih, ppil4, ppp1r13l, ppt1, ppwd1, prdx3, prg4b, prkab1b, prkar2ab, prkcbp1l, prkcsh, prmt7, prnprs3, prpf3, prpf39, prpf4, prpf4bb, prrx1a, prrx1b, psen2, psmb1, psmb2, psmb3, psmc1a, psmc1b, psmc2, psmc3, psmc3ip, psmc4, psmc5, psmc6, psmd1, psmd11b, psmd12, psmd13, psmd4b, psmd7, psme1, ptbp1a, ptenb, pter, ptgdsb.1, pth2, ptk2ab, ptpn1, PTPRF, ptprub, qars1, qkia, qrsl1, rab11a (PMID 20463971)
- rab14, rab14l, rab18b, rab1ab, rab32a, RAB35, rab6ba, rab8a, rabggtb, rac1a, rac2, rap1b, rap2b, rarga, rars1, rars2, rasgef1ba, rasgef1bb, rasl11b, rassf1, rbm22, rbm39b, rbm4.1, rbmx, rbp5, rbpja, rcbtb1, rcc1, rcn3, rcor2, rcvrn2, rdh10b, rdh12l, rel, rer1, rgp1, rhcgb, rhoac, rhogc, rhoh, ripk2, ripply3, rlbp1b, rnaseh2b, rnaseka, rnd3b, rnf103, rnf24, robo2, robo4, rock2b, rogdi, rpia, rpl10a, rpl3, rpl34, rpl4, rpl6, rpn1, rpp14, rpp38, rps15a, rps4x, rps6ka3a, rrm1, rtn1a, rtn4ip1, rufy3, ruvbl1, rybpa, sall1a, sarm1, scarb2a, sccpdhb, scn8aa, scyl3, sdcbp, sdf2l1, sec13, sec22ba, sec22bb, seh1l, selenom, selenow2b, sephs1, septin15, septin8a, serpinb1, serpinb1l1, serpinb1l3, serpinb1l4, serpind1, serpine2, sesn3, setdb1b, sfrp5, sgcg, sgk1, sh3bp5b, sh3gl1b, shdb, shhb, sid4, sigmar1, sim1a, sinhcafl, sirt3, six1b, six2a, skib, skp1, slc11a2, slc12a4, slc15a1b, slc25a1a, slc25a20, slc25a25a, slc25a26, slc25a32b, slc25a33, slc25a36a, slc26a5, slc27a1a, slc2a1a, slc2a15b, slc30a1a, slc30a5, slc30a7, slc35b1, slc35e1, slc37a2, slc39a6, slc49a4, slc6a13, slc6a19b, slc9a7, slc9a8, sltm, smap1, smarca4a, smarcb1a, smarcb1b, smarce1, smn1, smndc1, smox, smtnl2, smyd3, snai3, snn (PMID 20463971)
- snu13b, snupn, snx17, snx27b, snx3, snx5, snx9b, socs3a, socs3b, sox11b, sox7, sp1, spon2a, sqor, srd5a3, srp54, SRSF1, srsf1a, srsf2a, srsf3a, srsf6b, sst1.1, st3gal3a, st8sia2, st8sia6, stambpa, star, stard3, stat3, stat5b, stil, stk24b, stk25b, stom, stra6, stx11a, stx1b, stxbp2, sub1b, suclg1, sult1st1, sult1st2, sult1st3, sult2st1, sumo1, SUMO3, supt6h, surf4, svila, syn2a, syncrip, syne1a, syvn1, tab1, tacc3, taf3, taf5, taf7, taf8, tagln2, tax1bp1b, tax1bp3, tbc1d23, tcf15, tdh, tes, tex10, tfdp1b, tfdp1a, tfpia, thbs4b, thoc1, thrb, thyn1, tia1l, tial1, tie1, TIMM23, tjp2b, tle3b, tle5, tm9sf3, tmcc3, tmed3, tmed5, tmed9, tmem165, tmem19, TMEM41A, tmub1, tmx1, tnfaip1, tnfaip6, tnfrsf1a, tnfrsf21, tnfsf10l, tnika, tnni2a.2, tnni2b.2, tollip, tomm34, tp53, tp63, tradd, ift54, tram2, trdmt1, trnau1apb, trpa1a, tsc22d3, tshba, tshz1, ttll1, ttn.1, ttpal, tuba5, tubb4bb, tubb5, u2af1, uap1, uba2, ube2a, ube2d1b, ube2d2, UBE2G1, ube2h, ube2ib, ube2kb, ublcp1, ubr7, ucp2, ugdh, unga, upf3b, upp2, usp36, usp9, utp15, vamp4, vat1, vcp, vmp1, vps26b, vps29, vps4b, vsx2, vtg1, vtg4, vtg6, waca (PMID 20463971)
- wdr24, wdr45, wdr45b, wdr75, wif1, wipi1, wipi2, wtap, xiap, xpnpep3, xpo6, xrcc6, yars1, yes1, yipf1, yipf6, ywhag1, ywhah, yy1a, yy1b, zbtb1, zc3h10, zc3h14, zdhhc8b, zfand2a, zfand5a, zfr, zfyve21 (PMID 20463971)
